PBK (Homo sapiens): relations recorded in PhosphoSitePlus

PBK controls phosphorylation of GPSM2 [PMID 20589935]; H3C1 [PMID 6281254, 10856237, 10911985, 10949293, 11314006, 11784863 and 165 more]; H3C10 [PMID 6281254, 10856237, 10911985, 10949293, 11314006, 11784863 and 165 more]; H3C11 [PMID 6281254, 10856237, 10911985, 10949293, 11314006, 11784863 and 165 more]; H3C12 [PMID 6281254, 10856237, 10911985, 10949293, 11314006, 11784863 and 165 more]; H3C2 [PMID 6281254, 10856237, 10911985, 10949293, 11314006, 11784863 and 165 more]; H3C3 [PMID 6281254, 10856237, 10911985, 10949293, 11314006, 11784863 and 165 more]; H3C4 [PMID 6281254, 10856237, 10911985, 10949293, 11314006, 11784863 and 165 more]; H3C6 [PMID 6281254, 10856237, 10911985, 10949293, 11314006, 11784863 and 165 more]; H3C7 [PMID 6281254, 10856237, 10911985, 10949293, 11314006, 11784863 and 165 more]; H3C8 [PMID 6281254, 10856237, 10911985, 10949293, 11314006, 11784863 and 165 more]; JUN [PMID 1496019, 1922387, 7737130, 7744008, 8072547, 8137421 and 143 more]; PRDX1 [PMID 20647304, 22673903, 23186163, 23312004, 24275569, 24719451 and 3 more]; TP53RK [PMID 17712528, 28412249, 29904102]; ULK1 [PMID 16964243, 18669648, 19651622, 19690332, 20071362, 20363803 and 19 more]; YBX1 [PMID 23749302, 24349301, 24719451, 25159151, 25850435, 27184836 and 4 more].
PBK has its phosphorylation controlled by ALK [PMID 18180459, 20736484, 22461510, 23874979, 25159151, 27016416 and 4 more]; CDK1 [PMID 15541388, 16291951, 19413330, 20068231, 20647304, 22617229 and 9 more]; FYN [PMID 27016416, 37016377]; JAK2 [PMID 18180459, 20736484, 22461510, 23874979, 25159151, 27016416 and 4 more]; MAPK1 [PMID 18669648, 19276368, 19413330, 20068231, 21712546, 22617229 and 8 more]; MET [PMID 18180459, 20736484, 22461510, 23874979, 25159151, 27016416 and 4 more]; SRC [PMID 18180459, 20736484, 22461510, 23874979, 25159151, 27016416 and 5 more].